Nitrate reduction (denitrification) in Klebsiella oxytoca

Class: Nitrogen metabolism

Sub-pathway: dinitrogen from nitrate
Step 1 of 4: Nitrate reductase, gene nasA, UniProt Q06457, EC 1.7.-.-
  Cofactors: [4Fe-4S] cluster, Mo-bis(molybdopterin guanine dinucleotide)
  Function: Nitrate reductase is a key enzyme involved in the first step of nitrate assimilation in plants, fungi and bacteria.
